AraR regulon
Geobacillus kaustophilus HTA426, RegPrecise 3

Biological process: Arabinose utilization
Effector: Arabinose
Regulator family: GntR/Others
Regulator locus tag: GK1907
Regulog: AraR - Bacillales
Regulator type: Transcription factor
Regulation mode: repressor
Size: 7 genes in 3 operons
Method: comparative genomics reconstruction; positions are relative to the first gene's start codon

Regulated operons:
Operon araF-araG-araH
  Site: TTAAATATACGTACAAATTT at -36 (score 5.7)
  araF (GK1910): L-arabinose-binding periplasmic protein precursor AraF (TC 3.A.1.2.2)
  araG (GK1909): L-arabinose transport ATP-binding protein AraG (TC 3.A.1.2.2)
  araH (GK1908): L-arabinose transport system permease protein (TC 3.A.1.2.2)
Operon araR
  Site: ATAATGATACGGACAAATAA at -75 (score 5)
  araR (GK1907): Transcriptional repressor of arabinoside utilization, GntR family
Operon araD-araB-araA
  Site: AAAATTGTACGTACAATAGT at -61 (score 5.6)
  araD (GK1906): L-ribulose-5-phosphate 4-epimerase (EC 5.1.3.4)
  araB (GK1905): Ribulokinase (EC 2.7.1.16)
  araA (GK1904): L-arabinose isomerase (EC 5.3.1.4)
